PD-1 cell signaling pathway
Molecular Farming of Pembrolizumab and Nivolumab. Michael C. Stark, et al. Int J Mol Sci. 2023 Jun;24(12). PMC10298108, F2

PD-1 cell signaling pathway. The binding of PD-L1 to PD-1 results in the phosphorylation of ITIM and ITSM, subsequently leading to the recruitment of SHP2, which goes on to inhibit the PI3K/Akt and RAS/MEK/ERK signaling pathways. Altogether, this leads to the inhibition of proliferation and cytokine production and the induction of apoptosis [35,40]. In addition, SHP2 stimulates phosphatase and tensin homolog (PTEN), which dephosphorylates PI3K—inhibiting its activity [45]. Image designed by MC Stark using Microsoft® Office PowerPoint (Microsoft Office enterprise 2007, 2006 Microsoft Corporation, Redmond, WA, USA)

Automatic matches of the figure's words to Homo sapiens gene names (unchecked): PTEN, PTPN11, AKT1, AKT2, AKT3, KRAS, HRAS, NRAS, MAP2K7, MAP2K1, MAP2K2, EPHB2, MAPK1, MAPK3
